Xibornol (INN)
KEGG drug D07433

Properties
  Formula: C18H26O
  Exact mass: 258.1984
  Mol weight: 258.40

Efficacy
  Antibacterial

Interactions
  DDI search

Classification
  Anatomical Therapeutic Chemical (ATC) classification > J ANTIINFECTIVES FOR SYSTEMIC USE > J01 ANTIBACTERIALS FOR SYSTEMIC USE > J01X OTHER ANTIBACTERIALS > J01XX Other antibacterials > J01XX02 Xibornol

Comment
  ATC code: J01XX02

Cross-references
  CAS: 13741-18-9
  PubChem: 51091765
  ChEBI: 131713
  LigandBox: D07433
  NIKKAJI: J9.740C
